KEGG_PROPANOATE_METABOLISM
Arabidopsis thaliana, PlantGSEA

Propanoate metabolism

NA

Authors: Liming Lai and Xijin Ge
Collection: KEGG

Genes (19):
ALDH6B2, ECHIA, ACS, ALDH2B4, AT1G75280, CAC1, ACAT2, CAC3, IBR3, ALDH7B4, AT4G16800, ACC1, ALDH3I1, PRR2, AT4G17260, AT5G23250, AT5G08300, ALDH2B7, AT2G20420
